Mogrol
KEGG compound C21782

## Properties
Formula: C30H52O4
Exact mass: 476.3866
Mol weight: 476.73

## Reactions
UDP-glucose + Mogrol <=> Mogroside IE + UDP (R11939, EC 2.4.1.350)

## Cross-references
PubChem: 354339125
